MNXR130321: deoxycytidine kinase

Reaction: Gemcitabine monophosphate + ADP = gemcitabine + ATP
Not balanced or not checked.
EC numbers: 2.7.1.74 (deoxycytidine kinase); 2.7.1.76 (deoxyadenosine kinase)

The same reaction in each source database:
- SABIO-RK 11222: ATP + Gemcitabine = ADP + Gemcitabine monophosphate
